Compound: beta-L-Galactose 1-phosphate
KEGG compound C15926
Also called: L-Galactose 1-phosphate

Properties
- Formula: C6H13O9P
- Exact mass: 260.0297
- Mol weight: 260.14

Reactions
- beta-L-Galactose 1-phosphate + H2O <=> L-Galactose + Orthophosphate (R07674, EC 3.1.3.93)
- GDP-L-galactose + D-Mannose 1-phosphate <=> beta-L-Galactose 1-phosphate + GDP-mannose (R07678, EC 2.7.7.69)

Pathways
- Ascorbate and aldarate metabolism (map00053)
- Metabolic pathways (map01100)
- Biosynthesis of secondary metabolites (map01110)
- Biosynthesis of cofactors (map01240)

Modules
- Ascorbate biosynthesis, plants, fructose-6P => ascorbate (M00114)

Cross-references
- PubChem: 47205244
- ChEBI: 53072
- J-GLOBAL: J2.796.938K
